MNXR196849: dihydropterin deaminase

Reaction: 7,8-dihydrolumazine + NH4(+) = H(+) + 7,8-dihydropterin + H2O
Mass and charge balanced.
Compounds:
- 7,8-dihydrolumazine (MNXM1363714; metacycM:CPD-16458), C6H6N4O2, charge 0, SMILES O=C1NC(=O)C2=C(NCC=N2)N1
- NH4(+) (MNXM729302; chebi:28938), H4N, charge 1, SMILES [H][N+]([H])([H])[H]
- H(+) (MNXM1; mnx:PROTON), H, charge 1, SMILES [H+]
- 7,8-dihydropterin (MNXM50809; chebi:137235), C6H7N5O, charge 0, SMILES NC1=NC(=O)C2=C(NCC=N2)N1
- H2O (WATER; mnx:WATER), H2O, charge 0, SMILES [H]O[H]
EC numbers: 3.5.4.3 (guanine deaminase)

The same reaction in each source database:
- MetaCyc RXN-15261 (dihydropterin deaminase): 7,8-dihydropterin + H2O + H+ => 7,8-dihydrolumazine + ammonium
